A drug

Properties:
- Formula: C18H34O3
- Exact mass: 298.2508
- Mol weight: 298.46

Efficacy:
- Antineoplastic, Cell membrane modifier

Name of this drug: Idroxioleic acid (USAN/INN)
KEGG drug D12994

Classification:
- Anatomical Therapeutic Chemical (ATC) classification > L ANTINEOPLASTIC AND IMMUNOMODULATING AGENTS > L01 ANTINEOPLASTIC AGENTS > L01X OTHER ANTINEOPLASTIC AGENTS > L01XX Other antineoplastic agents > L01XX85 Idroxioleic acid

Comment:
- ATC code: L01XX85
- Chemical structure group: DG03326

Cross-references:
- CAS: 56472-29-8
- PubChem: 504099510
